Reaction: H2O + D-myo-Inositol 3,4-bisphosphate <-> Phosphate + 1D-myo-Inositol 3-phosphate (SABIO-RK)